MNXR201778: reaction in the MetaNetX namespace

Reaction: C-terminal L-alpha-aminoacyl-L-glutamyl-L-glutamyl-[tubulin] (MNXM1134992) + L-phenylalanine (MNXM741664) = C-terminal L-alpha-aminoacyl-L-glutamyl-L-glutamyl-L-phenylalanyl-[tubulin] (MNXM1563377) + H2O (WATER)
Not balanced or not checked.
Compounds:
- C-terminal L-alpha-aminoacyl-L-glutamyl-L-glutamyl-[tubulin] (MNXM1134992; rheaG:16435)
- L-phenylalanine (MNXM741664; chebi:58095), C9H11NO2, charge 0, SMILES [NH3+][C@@H](CC1=CC=CC=C1)C(=O)[O-]
- C-terminal L-alpha-aminoacyl-L-glutamyl-L-glutamyl-L-phenylalanyl-[tubulin] (MNXM1563377; rheaG:18133)
- H2O (WATER; mnx:WATER), H2O, charge 0, SMILES [H]O[H]

The same reaction in each source database:
- Rhea 72663: C-terminal L-alpha-aminoacyl-L-glutamyl-L-glutamyl-L-phenylalanyl-[tubulin] + H2O = C-terminal L-alpha-aminoacyl-L-glutamyl-L-glutamyl-[tubulin] + L-phenylalanine
